BCC (GINsim logical model, repository Amar825/BCC_logicalmodel) (part 1 of 2)

BCC model


Species
- TNFRSF1A: levels 0-1; fixed. Tumor necrosis factor receptor superfamily member 1A
- TRAF6: levels 0-1. TNF receptor-associated factor 6
- TAK1: levels 0-1. Mitogen-activated protein kinase kinase kinase 7
- IKBKB: levels 0-1. Inhibitor of nuclear factor kappa-B kinase subunit beta
- IkB: symbol NFKBIA; levels 0-1. NF-kappa-B inhibitor alpha
- NFKBIZ: levels 0-1. [1] NF-kappa-B inhibitor zeta  [2] NFKBIZ has been recently identified as a psoriasis susceptibility locus in a genomewide association study and as a downstream target of IL-17 receptor signaling in human keratinocytes.
- NEMO: symbol IKBKG; levels 0-1. NF-kappa-B essential modulator
- NFKB: levels 0-1. Complex: Nuclear factor NF-kappa-B p105 subunit Transcription factor p65 (RELA)
- TNFAIP3: levels 0-1. Tumor necrosis factor alpha-induced protein 3
- P38: levels 0-1. p38/MAPK14: Mitogen-activated protein kinase 14
- ERK1_2: levels 0-1. ERK1/MAPK3: Mitogen-activated protein kinase 3 ERK2/MAPK1: Mitogen-activated protein kinase 1
- JNK: levels 0-1. JNK/MAPK8: Mitogen-activated protein kinase 8
- MNK1: levels 0-1. MAP kinase-interacting serine/threonine-protein kinase 1
- PIK3R1: levels 0-1. PIK3R1: Phosphatidylinositol 3-kinase regulatory subunit alpha
- PDPK1: levels 0-1. PDPK1: 3-phosphoinositide-dependent protein kinase 1
- Akt1/2: symbol AKT; levels 0-1. AKT1: RAC-alpha serine/threonine-protein kinase AKT2: RAC-beta serine/threonine-protein kinase
- AP1: levels 0-1. AP-1 transcription factor complex FOS-JUN
- CREB1: levels 0-1. Cyclic AMP-responsive element-binding protein 1
- PRKACA: levels 0-1. PRKACA: cAMP-dependent protein kinase catalytic subunit alpha
- RIPK1: levels 0-1. Receptor-interacting serine/threonine-protein kinase 1
- TRADD: levels 0-1. Tumor necrosis factor receptor type 1-associated DEATH domain protein
- TRAF2: levels 0-1. TNF receptor-associated factor 2
- FADD: levels 0-1. FAS-associated death domain protein
- CASP8: levels 0-1. Caspase-8
- CFLAR: levels 0-1. CASP8 and FADD-like apoptosis regulator
- IL8: levels 0-1. [1] Interleukin-8  At the same time, calcipotriol normalized the proinflammatory cytokine milieu and decreased interleukin (IL)-17A, IL-17F and IL-8 transcript abundance in lesional psoriatic skin.  PMID: 19623255
- IL6: levels 0-1. [1] TH17 cells require ongoing classic IL-6 receptor signaling to retain transcriptional and functional identity  [2] IL-6 promotes Th2 differentiation and simultaneously inhibits Th1 polarization through two independent molecular mechanisms.
- BAD: levels 0-1. Bcl2-associated agonist of cell death
- BCL2: levels 0-1. [1] Apoptosis regulator Bcl-2  [2] As Bcl‐2 is not incriminated in the epidermal proliferation or apoptotic resistance in psoriasis, the increased epidermal Bcl‐2 expression after calcipotriol therapy may be attributed to restoration of normal basal cell activity because Bcl‐2 expression may control the increased apoptosis induced by the treatment.
- p21: symbol CDKN1A; levels 0-1. [1] Cyclin-dependent kinase inhibitor 1  [2] the functions of p21 depend on its cellular localization. In the nucleus, p21 modulates the activity of transcription factors and serves as a negative cell-cycle regulator, whereas in the cytoplasm it is mainly involved in the regulation of apoptosis, DNA  epair and replication, and cell motility. Besides its role in the control of basal proliferation, p21 also acts to promote the differentiation of keratinocytes.
- CCND1: levels 0-1. G1/S-specific cyclin-D1
- STAT1: levels 0-1. Signal transducer and activator of transcription 1-alpha/beta
- IL36: levels 0-1. [1] Interleukin-36 alpha  [2] TNF-α induces IL-36γ in psoriasis lesions, which in turn promote expression of AMP and chemokines recruiting neutrophils and Th17 cells, as well as interfere with terminal differentiation and cornification process of psoriatic epidermis
- IL17R: levels 0-1; fixed. Interleukin-17 Receptor A Interleukin-17 Receptor C
- CEBP: levels 0-1. CCAAT/enhancer-binding protein alpha
- IL19: levels 0-1. [1] Interleukin-19  [2,3] IL-17 also induces IL-19, a member of IL-20 family, which has mitogenic effects on keratinocytes themselves,
- IL22R: levels 0-1; fixed. Interleukin-22 receptor subunit alpha-1
- STAT3: levels 0-1. Signal transducer and activator of transcription 3
- SOCS3: levels 0-1. [1] Suppressor of cytokine signaling 3  [2] Then, we documented that SOCS3 expression is reduced in vivo in BCC and SCC tumors.
- SOCS1: levels 0-1. [1] Suppressor of cytokine signaling 1  [2] SOCS3 and SOCS1 mRNA and protein expression was substantially higher in IFN-γ/TNF-α-activated keratinocytes obtained from psoriatic patients compared with those isolated from healthy donors  [3] The ectopic SOCS1 overexpression determines a reduced production of IFN-γ-dependent genes.  [4] However, the SOCS1 increased levels in psoriatic keratinocytes are not sufficient to completely inhibit the expression of proinflammatory genes.
- SIRT1: levels 0-1. NAD-dependent protein deacetylase sirtuin-1
- AA: levels 0-1. Arachidonic acid
- cPLA2a: levels 0-1. Cytosolic phospholipase A2
- PTGS2: symbol COX2; levels 0-1. Prostaglandin G/H synthase 2
- PGE2: levels 0-1. [1] Prostaglandin E2  [2] The proinflammatory properties of PGE2 may be balanced by its potential immunosuppressive effects. PGE2 inhibits T cell proliferation, lymphocyte chemotaxis, and interleukin-1 (IL-1) formation [35], [36], [37].  [3] PG signaling—especially the one mediated by PGE2 and PGI2—seems to be involved in the sustained inflammation that causes the transition to chronic inflammation by acting as “cytokine amplifiers”
- EP2: levels 0-1; fixed. Prostaglandin E2 receptor EP2 subtype
- PGI2: levels 0-1. prostaglandin I2
- ALOX5: levels 0-1. Polyunsaturated fatty acid 5-lipoxygenase  5-LOX activity is increased when keratinocytes differentiate   The low 5-LOX activity in epidermal keratinocytes indicates that these eicosanoids may be formed through transcellular pathways involving dermally infiltrating neutrophils, a consequence of the high concentration of the 12-HETE, a potent chemotactic eicosanoid highly prevalent in psoriatic skin.
- LTB4: levels 0-1. Leukotriene B4
- SP1: levels 0-1. Transcription factor Sp1
- TRAF3IP2: levels 0-1. [1] E3 ubiquitin ligase TRAF3IP2  [2] We recently identified a novel IL-17A signaling cascade via the specific interaction of Act1 with TRAF4 to mediate MEKK3-dependent ERK5 activation that is critically important for keratinocyte proliferation and tumor formation (Wu et al., 2015).
- KRT1: levels 0-1. Keratin 1
- Filaggrin: symbol FLG; levels 0-1. Filaggrin
- TNFa: levels 0-1. Tumor necrosis factor  Tumor necrosis factor (TNF)-α and IL-1β can amplify Th17 cell differentiation but cannot substitute for TGF-β1 and IL-6.
- IL1B: levels 0-1. Interleukin-1 beta
- CCL2: levels 0-1. [1] Monocyte chemoattractant protein-1 (MCP-1/CCL2)  [2] DC and LC chemotaxis to the skin
- CCL5: levels 0-1. [1] C-C motif chemokine 5  [2] In various types of cells, RANTES production is markedly induced by tumour necrosis factor (TNF)-alpha and interferon (IFN)-gamma in combination.
- CCL20: levels 0-1. C-C motif chemokine 20
- CXCL1: levels 0-1. Growth-regulated alpha protein  Neutrophils chemoattractant
- CXCL2: levels 0-1. C-X-C motif chemokine 2  Monocytes and macrophages
- CXCL5: levels 0-1. C-X-C motif chemokine 5  Neutrophils
- EGFR: levels 0-1. Epidermal growth factor receptor
- VDR: levels 0-1; fixed. Vitamin D3 receptor
- EP2_g: levels 0-1
- S100A7: levels 0-1. Protein S100-A7
- S100A8: levels 0-1. Protein S100-A8
- S100A9: levels 0-1. Protein S100-A9
- DEFB4A: levels 0-1. Beta-defensin 4A
- CSF3: levels 0-1. Granulocyte colony-stimulating factor
- CCL7: levels 0-1. C-C motif chemokine 7  Attracts monocytes and eosinophils, but not neutrophils
- FOXO3: levels 0-1. Forkhead box protein O3
- IL23: levels 0-1. [1] Interleukin-23   [2] IL-23, the key cytokine in the survival and proliferation of Th17 cells
- SMO: levels 0-1. Smoothened homolog [1]  Sporadic BCC is also related to genetic alterations in components of the Hh pathway. Mutations in the PTCH1 gene were observed in 30–60% of cases, in the smoothened (SMO) gene in 10–20%, and to a lesser extent in the SUFU gene.[2]
- PTCH1: levels 0-1; fixed. Protein patched homolog 1 [1]  Sporadic BCC is also related to genetic alterations in components of the Hh pathway. Mutations in the PTCH1 gene were observed in 30–60% of cases, in the smoothened (SMO) gene in 10–20%, and to a lesser extent in the SUFU gene. [2]
- SUFU: levels 0-1. Suppressor of fused homolog [1]  Sporadic BCC is also related to genetic alterations in components of the Hh pathway. Mutations in the PTCH1 gene were observed in 30–60% of cases, in the smoothened (SMO) gene in 10–20%, and to a lesser extent in the SUFU gene. [1]
- GLI_f: levels 0-1. Zinc finger protein GLI1 [1]  Zinc finger protein GLI2 [2]  Transcriptional activator GLI3 [3]  In general, more than 70% of sporadic BCCs have detectable genetic mutations in components of the Shh signaling pathway that lead to elevated levels of the Gli1 transcription factor [4]
- GSK3B: levels 0-1. Glycogen synthase kinase-3 beta [1]  GSK3β is not only a member of the Wnt pathway, but it has also been demonstrated that GSK3β participates in the Hh pathway as well, being involved in the activation of Snail by GLI1 [2]
- CCND2: levels 0-1. G1/S-specific cyclin-D2 [1]  Direct downstream targets of Hh signaling include Bcl2, Cyclin D1, Cyclin D2, FoxM1, FoxE1, Hip, PDGFR a, MIM. As many of these genes are directly involved in cell cycle regulation (cyclins) and cell survival (Bcl2), activation of these genes are one mechanism that lead to BCC tumor development and proliferation.[2]
- MYCN: levels 0-1. N-myc proto-oncogene protein [1]  In the first report, high Nmyc protein expression was detected in 72.7% (160/220) of all BCC specimens. Significantly higher N-myc expression was reported in infiltrative BCCs compared to nodular/ superficial BCCs, as well as in head BCCs in comparison to BCCs developing in the other anatomic sites. [2]
- PDGFRA: levels 0-1. Platelet-derived growth factor receptor alpha [1]  Overexpression of apoptosis inhibitors B-cell CLL/ lymphoma 2 (BCL-2), cellular caspase-8-like inhibitory protein (cFlip) and platelet-derived growth factor receptor-α (PDGFRα), as well as down-regulation of tumour necrosis factor receptor (FAS) and B lymphoma Mo-MLV insertion region 1 (BMI1), promote BCC development. [2]
- FOXE1: levels 0-1. Forkhead box protein E1 [1]  Among the members of the Winged-helix/FOX proteins, a large family of transcription factors implicated in the regulation of cell growth, proliferation, differentiation, longevity and transformation, FOXM1, a downstream target of GLI1 [47] and FOXE1 via GLI2 activation, are upregulated in BCCs [2]
- MMP9: levels 0-1. Matrix metalloproteinase-9 [1]  The expressions of MMP-2 and MMP-9 mRNA significantly higher than in normal tissues adjacent to these tumors. The expression of mRNA for MMP-9 but not for MMP-2 was significantly higher in infiltrative BCCs than in the nodular BCCs. [2]
- FZD: levels 0-1; fixed. Frizzled-1,-2,-3,-4,-5,-6,-7,-8,-9,-10 [1]  Binding of Wnt proteins to the receptors Frizzled and LDL-receptor related protein (LRP) families on the cell surface leads to GSK3β inactivation resulting in the release of unphosphorylated β-catenin from the multiprotein complex... Activation of the Wnt pathway has also been observed in BCCs as shown by over-expression of Wnt proteins and the presence of β-catenin harboring stabilizing mutations. [2]
- LRP5_6: levels 0-1. LRP5: Low-density lipoprotein receptor-related protein 5 [1]  LRP6: Low-density lipoprotein receptor-related protein 6 [2]  Binding of Wnt proteins to the receptors Frizzled and LDL-receptor related protein (LRP) families on the cell surface leads to GSK3β inactivation resulting in the release of unphosphorylated β-catenin from the multiprotein complex. [3]
- DVL1: levels 0-1. Segment polarity protein dishevelled homolog DVL-1 [1]  Basal cell carcinoma [2]
- AXIN1: levels 0-1. Axin-1 [1]  Basal cell carcinoma [2]
- GNAS: levels 0-1. Guanine nucleotide-binding protein G(s) subunit alpha isoforms short [1]  Conditional epidermal deletion of Gnas or repression of PKA signaling caused a remarkable expansion of the stem cell compartment, resulting in rapid basal cell carcinoma formation. [2]
- APC: levels 0-1. Adenomatous polyposis coli protein [1]  mRNA levels of these four genes were reduced for APC and SFRP5 in BCC (n = 6) vs normal skin (n = 6). Down regulation of SHH, APC and RASSF1A could be confirmed on protein level as well (P<0.001 for all genes) by immunohistochemical staining. [2]
- CTNNB1: levels 0-1. Catenin beta-1 [1]  Activation of the Wnt pathway has also been observed in BCCs as shown by over-expression of Wnt proteins and the presence of β-catenin harboring stabilizing mutations. [2]
- CSNK1A1: levels 0-1. Casein kinase I isoform alpha [1]  Basal cell carcinoma [2]
- RAC3: levels 0-1. Ras-related C3 botulinum toxin substrate 3 [1]  Basal cell carcinoma: Up-regulated in DEG analysis
- MYC: levels 0-1. Myc proto-oncogene protein [1]  Our results showed a strong positive correlation between CRD-BP expression and the expression of the genes that it regulates (β-TrCP1, c-myc, and GLI1) in the BCC samples [2]
- JUN: levels 0-1. Transcription factor AP-1 [1]  JNK function has also been recently implicated in BCC. The JNK target c-Jun is highly activated in human BCC samples [2]
- TCF_LEF: levels 0-1. TCF7: Transcription factor 7 [1]  TCF7L1: Transcription factor 7-like 1 [2]  TCF7L2: Transcription factor 7-like 2 [3]  LEF1: Lymphoid enhancer-binding factor 1 [4]  Basal cell carcinoma [5]
- SOX9: levels 0-1. Transcription factor SOX-9 [1]  SOX9 activation was observed in all subtypes of BCC tested...SOX9 expression is a general feature of BCC and adnexal skin neoplasms, suggesting a contribution of SOX9 to the pathogenesis of these tumors. [2]
- LGR5: levels 0-1. Leucine-rich repeat-containing G-protein coupled receptor 5 [1]  As a result, overexpressed LGR5 activates the STAT3 signalling pathway and promotes BCC progression [2]
- KRT17: levels 0-1. Keratin, type I cytoskeletal 17 [1]  Both human superficial BCCs and embryonic hair buds comprise a focal grouping of epidermal cells protruding into the underlying dermis and express early-stage follicle lineage markers, including the outer root sheath markers K17 and Sox9 [2]
- IGF2BP1: levels 0-1. Insulin-like growth factor 2 mRNA-binding protein 1 [1]  IGF2BP1 is also called CRD-BP:   We observed an overexpression of CRD-BP mRNA in 12 out of the 13 BCC samples compared with matched controls. [2]
- PGF2a: levels 0-1. Prostaglandin F2alpha [1]  Both BCCs and SCCs contained more prostaglandin E2 and F2 alpha (PGE2 and PGF2 alpha) than normal epidermis [2]
- FST: levels 0-1. Follistatin [1]
- TERT: levels 0-1. Telomerase reverse transcriptase [1]  hTERT expression was found in most cases of skin cancers and preneoplastic lesions... hTERT expression was observed as a positive cytoplasmic reactivity in both basal and squamous cells. Eight of the 10 cases of BCCs and all 10 cases of SCCs showed hTERT positivity. [2]
- BIRC5: levels 0-1. Baculoviral IAP repeat-containing protein 5 [1]  By immunohistochemistry, survivin was expressed in 81% (17 of 21) of basal cell carcinomas (BCC) of both nodular and morpheaform subtypes, and in 92% (24 of 26) of cutaneous squamous cell carcinomas (SCC) [2].    In this study, we showed that survivin was prominently expressed in 60% of BCCs and 90% of SCCs. These data demonstrate that apoptosis inhibition by survivin may be involved in the onset and progression of both BCC and SCC [3].
- MMP1: levels 0-1. Interstitial collagenase [1]  Up-regulated IL-17 pathway genes were mostly downstream (chemokines CXCL1, CXCL2, CXCL5, CCL2, CCL5, and Eotaxin; cytokines COX2, IL-4, IL-1β, and G(M)-CSF; defensins and other antimicrobials; matrix metalloproteinases MMP1, MMP3, MMP9, and MMP13), possibly representing tumoral inflammation in ulcerated or larger BCC. [2]
- MMP3: levels 0-1. Stromelysin-1 [1]  Up-regulated IL-17 pathway genes were mostly downstream (chemokines CXCL1, CXCL2, CXCL5, CCL2, CCL5, and Eotaxin; cytokines COX2, IL-4, IL-1β, and G(M)-CSF; defensins and other antimicrobials; matrix metalloproteinases MMP1, MMP3, MMP9, and MMP13), possibly representing tumoral inflammation in ulcerated or larger BCC. [2]
- TP53: levels 0-1. Cellular tumor antigen p53 [1]  Twenty eight out of 41 basal cell carcinoma and 3 out of 20 control were p53-mutated, and there was a statistically significant difference in cases of BCC in comparison with controls (x2 test; p= 0.0001).Taken together, showing alteration of p53 protein, our findings could add to the knowledge that might contribute to the self-maintenance of cancer cells and development of basal cell carcinoma. [2]